MNXR173517: 4-dimethylallyl-(6aS,11aS)-3,6a,9-trihydroxypterocarpan,NADPH:oxygen oxidoreductase (cyclizing)

Reaction: (6aS,11aS)-4-dimethylallyl-3,6a,9-trihydroxypterocarpan + O2 + NADPH = C15601 + NADP(+) + 2 H2O
Not balanced or not checked.
Compounds:
- (6aS,11aS)-4-dimethylallyl-3,6a,9-trihydroxypterocarpan (MNXM2162; chebi:50036), C20H20O5, charge 0, SMILES CC(C)=CCC1=C2OC[C@@]3(O)C4=C(C=C(O)C=C4)O[C@H]3C2=CC=C1O
- O2 (MNXM735438; chebi:15379), O2, charge 0, SMILES O=O
- NADPH (MNXM738702; chebi:57783), C21H26N7O17P3, charge -4, SMILES NC(=O)C1=CN([C@@H]2O[C@H](COP(=O)([O-])OP(=O)([O-])OC[C@H]3O[C@@H](N4C=NC5=C4N=CN=C5N)[C@H](OP(=O)([O-])[O-])[C@@H]3O)[C@@H](O)[C@H]2O)C=CC1
- C15601 (MNXM496894; seedM:cpd19167)
- NADP(+) (MNXM5; chebi:58349), C21H25N7O17P3, charge -3, SMILES NC(=O)C1=CC=C[N+]([C@@H]2O[C@H](COP(=O)([O-])OP(=O)([O-])OC[C@H]3O[C@@H](N4C=NC5=C4N=CN=C5N)[C@H](OP(=O)([O-])[O-])[C@@H]3O)[C@@H](O)[C@H]2O)=C1
- H2O (WATER; mnx:WATER), H2O, charge 0, SMILES [H]O[H]
EC numbers: 1.14.13.85 (Transferred entry: 1.14.14.135)

The same reaction in each source database:
- ModelSEED rxn15673 (4-dimethylallyl-(6aS,11aS)-3,6a,9-trihydroxypterocarpan,NADPH:oxygen oxidoreductase (cyclizing); R07357): NADPH + O2 + H+ + 4-Dimethylallylglycinol = 2 H2O + NADP + C15601
